Text mining of the figure suggests these Homo sapiens genes: PDE1B, GC, GPI
Text mining of the figure suggests these Mus musculus genes: Pde1b, ac, da, Gc, Pde10a

Caption: Fronto-striatal circuits originate in the frontal cortex and pass through the basal ganglia, which project via the thalamus back to frontal brain areas. Output neurons in the striatum are medium spiny neurons (MSNs), which consist of direct pathway and indirect pathway neurons. The direct pathway neurons inhibit tonically active neurons in globus pallidus interna (GPi)/substantia nigra pars reticulata (SNr). The indirect pathway neurons activate neurons in GPi/SNr via inhibition of the globus pallidus externa (GPe) and activation of the subthalamic nucleus (STN). Direct and indirect pathway neurons induce opposing effects on the output neurons in GPi/SNr, resulting in disinhibition and proinhibition of output, respectively. Within the basal ganglia all projections are GABAergic except those from the STN. Main phosphodiesterases (PDEs) expressed in fronto-striatal circuits are PDE1B, PDE4, and PDE10A. PDE1B is generally colocalized with dopamine (DA) D1 receptors in the brain and thought to represent a major inactivation mechanism of D1 receptors. By acting like a DA D1 agonist PDE1B-Is can enhance phosphorylation of cAMP response element binding protein (CREB) as well as Dopamine- and cAMP-Regulated PhosphoProtein MR 32kDa (DARPP-32) enhancing synaptic transmission (e.g., AMPA receptors), neuron excitability, and synapto- and neurogenesis, resulting in neuroplasticity and neuroprotective effects at glutamatergic frontal and fronto-striatal synapses. Regarding fronto-striatal signaling, the effect of PDE4 inhibition on cAMP/protein kinase A (PKA) signaling, is linked to indirect pathway adenosine A2a receptor signaling and has no major role in D1 receptor direct pathway signaling. An opposite situation is observed at frontal dopaminergic signaling. In the frontal cortex, PDE4 is –just as PDE1B- localized at DARPP-32 expressing neurons. In contrast to the striatum, PDE4 inhibition enhances DA D1 receptor-induced phosphorylation of DARPP-32 in the frontal cortex, indicating a prominent role of PDE4 in frontal DA receptor signaling. Finally, DA release from DAergic midbrain terminals can be influenced with a PDE4 inhibitor as DA is expressed at DAergic terminals in neurons of the SNc in which cAMP has been reported to be a strong inducer of tyrosine hydroxylase (TH) gene transcription rate and mRNA affecting DA synthesis and release. In direct pathway neurons, PDE10A inhibition activates cAMP/PKA signaling related to D1 receptor signaling, whereas in indirect pathway neurons PDE10A inhibition activates cAMP/PKA signaling by simultaneous potentiation of adenosine A2A receptor signaling and inhibition of D2 receptor signaling. Effects of PDE10A inhibition are suggested to predominate the indirect pathway. In contrast to PDE4 inhibition, PDE10A inhibition does not increase TH phosphorylation and therefore has no effects on DA synthesis and release. Nevertheless, it cannot be ruled out that selective PDE inhibitors (PDE-Is) might influence both the direct and indirect pathway via enhancing the release of DA from frontal DAergic projections depending on the –to be determined- presence of PDEs in these terminals.In striatal interneurons containing nitric oxide synthase (NOS), nitric oxide (NO) is produced and diffuses into dendrites of MSNs which contain high levels of guanylate cyclase (GC), which, when activated, lead to the synthesis of cyclic guanosine monophosphate (cGMP). In the striatum, transient elevations in intracellular cGMP, next to cAMP, primarily act to increase neuronal excitability and to facilitate glutamatergic fronto-striatal transmission. Thus, inhibition of selective PDE subtypes can also target the cGMP/protein kinase G (PKG) pathway and have an effect on fronto-striatal functioning.
Paper: Phosphodiesterase Inhibition and Regulation of Dopaminergic Frontal and Striatal Functioning: Clinical Implications. Pim R. A. Heckman, et al. Int J Neuropsychopharmacol. 2016 Oct;19(10):pyw030. PMC5091819, F1
Pathway figure: Fronto-striatal circuits originate in the frontal cortex and pass through the basal ganglia, which project via the thalamus back to frontal brain areas
